Feist2007_EcMetabol_flux2 (BioModels MODEL3023641273): Unassigned
Organism: Escherichia coli
25 reactions and 32 genes.

1. aconitate isomerase spontaneous (ACONIs), EC 5.3.3.7
   trans Aconitate ⇌ cis Aconitate  (cytosol)
   Genes: none (spontaneous)

2. Trans aconitate methyltransferase (ACONMT), EC 2.1.1.144
   trans Aconitate + S Adenosyl L methionine → E 3 carboxy 2 pentenedioate 6 methyl ester + S Adenosyl L homocysteine  (cytosol)
   Genes: tam [b1519]

3. apolipoprotein N acyltransferase phosphatidylethanolamine periplasm (ALPATE160pp)
   applipoprotein + phosphatidylethanolamine dihexadecanoyl n C160 → 2 Acyl sn glycero 3 phosphoethanolamine n C160 + lipoprotein  (periplasm)
   Genes: lnt [b0657] and lpp [b1677]

4. apolipoprotein N acyltransferase phosphatidylglycerol periplasm (ALPATG160pp)
   applipoprotein + Phosphatidylglycerol dihexadecanoyl n C160 → 2 Acyl sn glycero 3 phosphoglycerol n C160 + lipoprotein  (periplasm)
   Genes: lnt [b0657] and lpp [b1677]

5. ATP maintenance requirement (ATPM), EC 3.6.1.15, 3.6.1.3, 3.6.1.5
   ATP + H2O → ADP + H + Phosphate  (cytosol)

6. betaine aldehyde dehydrogenase (BETALDHx), EC 1.2.1.8
   Betaine aldehyde + H2O + Nicotinamide adenine dinucleotide → Glycine betaine + 2 H + Nicotinamide adenine dinucleotide reduced  (cytosol)
   Genes: betB [b0312]

7. betaine aldehyde dehydrogenase (BETALDHy), EC 1.2.1.8
   Betaine aldehyde + H2O + Nicotinamide adenine dinucleotide phosphate → Glycine betaine + 2 H + Nicotinamide adenine dinucleotide phosphate reduced  (cytosol)
   Genes: betB [b0312]

8. catalase (CAT), EC 1.11.1.6
   2 Hydrogen peroxide → 2 H2O + O2  (cytosol)
   Genes: katE [b1732] or katG [b3942]

9. Carbamate kinase (CBMKr), EC 2.7.2.2
   ATP + CO2 + Ammonium ⇌ ADP + Carbamoyl phosphate + 2 H  (cytosol)
   Genes: ybcF [b0521] or yahI [b0323] or yqeA [b2874]

10. Cyanide sulfurtransferase (CYANST), EC 2.8.1.1
   Hydrogen cyanide CHN + Thiosulfate → H + Sulfite + Thiocyanate CNS  (cytosol)
   Genes: glpE [b3425] Closed in the default model.

11. DsbA protein reoxidation reaction aerobic (DSBAO1)
   Ubiquinone 8 [cytosol] + periplasmic protein disulfide isomerase I reduced [periplasm] → Ubiquinol 8 [cytosol] + periplasmic protein disulfide isomerase I oxidized [periplasm]
   Genes: dsbA [b3860] and dsbB [b1185]

12. DsbA protein reoxidation reaction anaerobic (DSBAO2)
   Menaquinone 8 [cytosol] + periplasmic protein disulfide isomerase I reduced [periplasm] → Menaquinol 8 [cytosol] + periplasmic protein disulfide isomerase I oxidized [periplasm]
   Genes: dsbA [b3860] and dsbB [b1185]

13. DsbCglutathione thiotransferase (DSBCGT)
   protein disulfide isomerase II oxidized + 2 Reduced glutathione → protein disulfide isomerase II reduced + Oxidized glutathione  (periplasm)
   Genes: dsbC [b2893]

14. DsbD reductase (DSBDR)
   fused thioldisulfide interchange protein oxidized + Reduced thioredoxin → fused thioldisulfide interchange protein reduced + Oxidized thioredoxin  (cytosol)
   Genes: (dsbD [b4136] and trxA [b3781]) or (dsbD [b4136] and trxC [b2582])

15. DsbGglutathione thiotransferase (DSBGGT)
   periplasmic disulfide isomerasethiol disulphide oxidase oxidized + 2 Reduced glutathione → periplasmic disulfide isomerasethiol disulphide oxidase reduced + Oxidized glutathione  (periplasm)
   Genes: dsbG [b0604]

16. flavodoxin reductase NADPH (FLDR), EC 1.18.1.2
   flavodoxin oxidized + H + Nicotinamide adenine dinucleotide phosphate reduced → flavodoxin reduced + Nicotinamide adenine dinucleotide phosphate  (cytosol)
   Genes: (fldA [b0684] and fpr [b3924]) or (fldB [b2895] and fpr [b3924])

17. glutaredoxin reductase (GRXR), EC 1.8.4.2
   glutaredoxin oxidized + 2 Reduced glutathione → glutaredoxin reduced + Oxidized glutathione  (cytosol)
   Genes: grxC [b3610] or grxA [b0849] or grxD [b1654] or grxB [b1064]

18. HCO3 equilibration reaction (HCO3E), EC 4.2.1.1
   CO2 + H2O ⇌ H + Bicarbonate  (cytosol)
   Genes: cynT [b0339] or can [b0126]

19. oxamate transcarbamoylase (OXAMTC), EC 2.1.3.5
   Oxalureate + Phosphate → Carbamoyl phosphate + Oxamate  (cytosol)

20. Phosphonate hydrogenase periplasm (PPTHpp)
   H2O + Phosphonate → H2 + Phosphate  (periplasm)
   Genes: phoA [b0383]

21. Selenophosphate synthase (SELNPS), EC 2.7.9.3
   ATP + H2O + Selenide HSe → AMP + Phosphate + Selenophosphate  (cytosol)
   Genes: selD [b1764]

22. superoxide dismutase (SPODM), EC 1.15.1.1
   2 H + 2 Superoxide anion → Hydrogen peroxide + O2  (cytosol)
   Genes: sodA [b3908] or sodB [b1656]

23. superoxide dismutase (SPODMpp), EC 1.15.1.1
   2 H + 2 Superoxide anion → Hydrogen peroxide + O2  (periplasm)
   Genes: sodC [b1646]

24. hydrogen peroxide reductase thioredoxin (THIORDXi), EC 1.11.1.15, 1.11.1.16
   Hydrogen peroxide + Reduced thioredoxin → 2 H2O + Oxidized thioredoxin  (cytosol)
   Genes: (bcp [b2480] and trxC [b2582]) or (bcp [b2480] and trxA [b3781])

25. uricase (URIC), EC 1.7.3.3
   2 H2O + O2 + Urate → Allantoin + CO2 + Hydrogen peroxide  (cytosol)